L-isoleucine biosynthesis in Brucella abortus biovar 1 (strain 9-941)

Class: Amino-acid biosynthesis

Sub-pathway: L-isoleucine from 2-oxobutanoate
Step 2 of 4: Ketol-acid reductoisomerase (NADP(+)), gene ilvC (BruAb1_1376), UniProt Q57CC7, EC 1.1.1.86
  (2R)-2,3-dihydroxy-3-methylbutanoate + NADP(+) = (2S)-2-acetolactate + NADPH + H(+) [RHEA:22068]
  (2R,3R)-2,3-dihydroxy-3-methylpentanoate + NADP(+) = (S)-2-ethyl-2-hydroxy-3-oxobutanoate + NADPH + H(+) [RHEA:13493]
  Cofactors: Mg(2+)
  Function: Involved in the biosynthesis of branched-chain amino acids (BCAA). Catalyzes an alkyl-migration followed by a ketol-acid reduction of (S)-2-acetolactate (S2AL) to yield (R)-2,3-dihydroxy-isovalerate. In the isomerase reaction, S2AL is rearranged via a Mg-dependent methyl migration to produce 3-hydroxy-3-methyl-2-ketobutyrate (HMKB). In the reductase reaction, this 2-ketoacid undergoes a metal-dependent reduction by NADPH to yield (R)-2,3-dihydroxy-isovalerate.
  Evidence for the pathway: by sequence model
Step 3 of 4: Dihydroxy-acid dehydratase, gene ilvD (BruAb1_0096), UniProt Q57FS2, EC 4.2.1.9
  (2R)-2,3-dihydroxy-3-methylbutanoate => 3-methyl-2-oxobutanoate + H2O [RHEA:24809]
  (2R,3R)-2,3-dihydroxy-3-methylpentanoate => (S)-3-methyl-2-oxopentanoate + H2O [RHEA:27694]
  Cofactors: [2Fe-2S] cluster, Mg(2+)
  Function: Functions in the biosynthesis of branched-chain amino acids. Catalyzes the dehydration of (2R,3R)-2,3-dihydroxy-3-methylpentanoate (2,3-dihydroxy-3-methylvalerate) into 2-oxo-3-methylpentanoate (2-oxo-3-methylvalerate) and of (2R)-2,3-dihydroxy-3-methylbutanoate (2,3-dihydroxyisovalerate) into 2-oxo-3-methylbutanoate (2-oxoisovalerate), the penultimate precursor to L-isoleucine and L-valine, respectively.
  Evidence for the pathway: by sequence model
